CMAS (Homo sapiens): relations recorded in KEGG
The pairs below are inferred automatically from reactions and complexes. Any citations are for those, not for the pair itself.

CMAS catalyses a step that follows the step catalysed by NEU1; NEU2 [PMID 9689047, 10191093]; NEU3; NEU4 [PMID 9689047, 10191093].
CMAS catalyses a step that precedes the step catalysed by ENTPD3.